Oligosaccharyltransferase OSTC-II
Canis lupus familiaris, CORUM

Oligosaccharyltransferase (OST) catalyzes the cotranslational transfer of high-mannose sugars to nascent polypeptides during N-linked glycosylation in the rough endoplasmic reticulum lumen.

Functions: protein N-linked glycosylation; endoplasmic reticulum
Purification: mass spectrometry studies of complexes; cosedimentation in solution; blue native page
Reference: PMID 15835887

Subunits (10):
- DAD1 (defender against cell death 1): Dolichyl-diphosphooligosaccharide--protein glycosyltransferase subunit DAD1
- DDOST (dolichyl-diphosphooligosaccharide--protein glycosyltransferase non-catalytic subunit): Dolichyl-diphosphooligosaccharide--protein glycosyltransferase 48 kDa subunit
- KRTCAP2 (keratinocyte associated protein 2): Keratinocyte-associated protein 2
- OSTC (oligosaccharyltransferase complex non-catalytic subunit): Oligosaccharyltransferase complex subunit OSTC
- RPN1 (ribophorin I): Dolichyl-diphosphooligosaccharide--protein glycosyltransferase subunit 1
- RPN2 (ribophorin II): Dolichyl-diphosphooligosaccharide--protein glycosyltransferase subunit 2
- SEC61A1 (SEC61 translocon subunit alpha 1): Protein transport protein Sec61 subunit alpha isoform 1
- SEC61B (SEC61 translocon subunit beta): Protein transport protein Sec61 subunit beta
- SEC61G (SEC61 translocon subunit gamma): Protein transport protein Sec61 subunit gamma
- STT3A (STT3 oligosaccharyltransferase complex catalytic subunit A): Dolichyl-diphosphooligosaccharide--protein glycosyltransferase subunit STT3A
